Ndufaf7 (MGI:MGI:1920944)
Organism: Mus musculus
Type: Gene Ontology causal activity model

Other statements:
- Ndufaf7 (located in mitochondrion) [high throughput direct assay: PMID 18614015]